Relations between molecules in a Homo sapiens pathway from INOH.
Pathway Commons derived these pairs by rule from the database's reactions. Any PMIDs belong to those reactions, and may not test the pair. Where INOH names a whole class, such as kinases, every member is listed, tested or not.

- TAB1 changes the state of MAP3K7 [PMID 8638164, 9878061, 10702308, 10838074, 11323434, 12609980 and 14 more].
- TGFBR2 changes the state of TGFBR1 [PMID 7774578, 7878020, 8047140, 8947046, 9722540, 11752591 and 7 more].
- TGFBR2 controls phosphorylation of TGFBR1 [PMID 7774578, 7878020, 8047140, 9722540, 11752591, 11994497 and 4 more].
- Found in complexes with one another: MAP3K7, TAB1, TGFBR1, TGFBR2, XIAP [PMID 1333888, 8051105, 8679613, 8774881, 8819159, 9311995 and 23 more].
- Found in complexes with one another: TGFB1, TGFB2, TGFB3, TGFBR1, TGFBR2 [PMID 7521335, 8051105, 11752591, 11850637, 16289576].

Genes (8): MAP3K7, TAB1, TGFB1, TGFB2, TGFB3, TGFBR1, TGFBR2, XIAP

Pathway: TGF beta signaling pathway(through TAK1) ( TGF-beta signaling(through TAK1) )